7q11.23 copy number variation syndrome
Organism: Homo sapiens. WikiPathways WP4932.
Classified as: genetic disease; Williams-Beuren syndrome; disease pathway; chromosomal duplication syndrome

7q11.23 copy number variation syndrome (MIM 609757, also called Williams-Beuren region duplication syndrome, WBS duplication syndrome, Chromosome 7q11.23 duplication syndrome, or Somerville-van-der-Aa syndrome) is a copy number variation syndrome with a duplication in the region chr7:72,744,454-74,142,513 (GRCh37/hg19). The breakpoint is defined from Carolyn B Mervis 7q11.23 Duplication Syndrome in Gene Reviews PMID: 20301295.

Steps of the pathway:
- FK506 modifies FKBP6
- FKBP6 inhibits GAPDH (PMID 19001379)
- FKBP6 binds synaptonemal complex (PMID 12764197)
- FKBP6 binds CLTC:HSPA2:FKBP6 complex (PMID 18529014)
- rapamycin modifies FKBP6
- glucose stimulates MLXIPL (PMID 24222088)
- BAZ1B binds PCNA (PMID 15543136)
- BAZ1B binds MYO1C:ERCC6:DEK:SMARCA5:DDX21:MYBBP1A:SF3B1:BAZ1B:rRNA:B-WICH chromatin remodelling complex complex (PMID 16603771)
- MYO1C:ERCC6:DEK:SMARCA5:DDX21:MYBBP1A:SF3B1:BAZ1B:rRNA:B-WICH chromatin remodelling complex complex -- important for embryonic development, especialy of cranio-facial features
- BCL7B inhibits CTNNB1 (PMID 25569233)
- BCL7B inhibits HMGA1 (PMID 25569233)
- BCL7B inhibits [Wnt Signaling] (PMID 25569233)
- BCL7B inhibits [Apoptosis] (PMID 25569233)
- TBL2 binds UBIAD1 (PMID 23564352)
- TBL2 binds EIF2AK3 (stimulated by [ER stress]; PMID 25393282)
- TRIM50 is converted to TRIM50 (catalysed by HDAC6; PMID 24308962)
- TRIM50 binds HDAC6 (PMID 22792322)
- TRIM50 binds NUP62 (PMID 22792322)
- TRIM50 binds SQSTM1 (PMID 22792322)
- TRIM50 binds UBE2L6 (PMID 18398435)
- TRIM50 binds UBE2E1 (PMID 18398435)
- TRIM50 binds UBE2E3 (PMID 18398435)
- NUP62 stimulates HDAC6 (PMID 24086678)
- SQSTM1 stimulates HDAC6 (PMID 24086678)
- FZD9 binds WNT2 (PMID 27509850)
- FZD9 -- dendrite phenotype development (PMID 27509850)
- VPS37D binds TSG101:MVB12A:ESCRT-I complex:VPS28:VPS37A:VPS37B:VPS37C:VPS37D complex (PMID 20588296)
- TSG101:MVB12A:ESCRT-I complex:VPS28:VPS37A:VPS37B:VPS37C:VPS37D complex -- [Endosomal budding]
- TSG101:MVB12A:ESCRT-I complex:VPS28:VPS37A:VPS37B:VPS37C:VPS37D complex -- [Virus budding]
- BECN1 is converted to BECN1 (catalysed by TRIM50; PMID 29604308)
- BECN1 binds ULK1 (PMID 29604308)
- PKLR -> PKLR (transcription/translation) (stimulated by MLXIPL; PMID 15118080, 11698644, 16885160)
- (FAS, ACACA, ACACB, PKLR) stimulates [Lipogenesis] (PMID 24222088)
- ACACA -> ACACA (transcription/translation) (stimulated by MLXIPL; PMID 15118080, 11698644, 16885160)
- ACACB -> ACACB (transcription/translation) (stimulated by MLXIPL; PMID 15118080, 11698644, 16885160)
- FAS -> FAS (transcription/translation) (stimulated by MLXIPL; PMID 15118080, 11698644, 16885160)
- EIF2A is converted to EIF2A (catalysed by EIF2AK3 (itself stimulated by [ER stress]); PMID 26239904, 25393282)
- ATP is converted to ADP (catalysed by BAZ1B; Rhea 10596; PMID 19092802)
- H2AX is covalently bonded to L-tyrosine-O-phosphate(2−) residue
- H2AX is covalently bonded to L-tyrosine residue
- L-tyrosine residue is converted to L-tyrosine-O-phosphate(2−) residue (catalysed by BAZ1B; Rhea 10596; PMID 19092802)
- ATF4 -> ATF4 (transcription/translation) (inhibited by TBL2 (itself stimulated by [ER stress]), EIF2A; PMID 25393282)
- MAPK3 binds GTF2I (PMID 10648599)
- GTF2I binds BTK (PMID 9012831, 14623887, 10373551)
- GTF2I binds HDAC2 (PMID 12493763)
- GTF2I binds MYC (PMID 8377829)
- GTF2I binds PRKG1 (PMID 12082086)
- GTF2I binds USF1 (PMID 9384587)
- HDAC3 binds GTF2I (PMID 12393887, 12239342)
- Botulinum neurotoxin type C inhibits STX1A
- STX1A binds SNARE complex:SNAP25:STX1A:VAMP2 complex (PMID 26635000, 23091057)
- Clostridium enterotoxin binds CLDN4 (PMID 9334247)
- CLDN4 binds CLDN1 (PMID 20375010)
- CLDN1 leads to [Tight junctions]
- chaperone function -- DNAJC30
- DNAJC30 stimulates ATP5A1 (ATP5F1A):ATPAF2:ATP5B (ATP5F1B):ATPAF1:VPS9D1:ATP5D (ATP5F1D):ATP5E (ATP5F1E):ATP5O (ATP5PO):ATP6:ATP8:ATP5PB:ATP5MC1:ATP5MC2:ATP5MC3:ATP synthase F0 and F1 complex complex (PMID 30318146)
- ATP5A1 (ATP5F1A):ATPAF2:ATP5B (ATP5F1B):ATPAF1:VPS9D1:ATP5D (ATP5F1D):ATP5E (ATP5F1E):ATP5O (ATP5PO):ATP6:ATP8:ATP5PB:ATP5MC1:ATP5MC2:ATP5MC3:ATP synthase F0 and F1 complex complex -- Brain development (PMID 30318146)
- BUD23 stimulates GRIP1 (PMID 24488492)
- BUD23 -- Involved in histone methylation (PMID 24488492)
- Oxoglutarate dehydrogenase complex:DLD:DLST:OGDH complex needs ABHD11
- Oxoglutarate dehydrogenase complex:DLD:DLST:OGDH complex leads to [TCA cycle]
- CLDN3 binds CLDN1 (PMID 12909588)
- CLDN3 binds CLDN5 (PMID 12909588)
- CLDN5 leads to [Tight junctions]
- LIMK1 inhibits CFL1 (PMID 12963706)
- LIMK1 stimulates CDKN1C (PMID 14530263)
- LIMK1 binds NRG1 (PMID 9685409)
- NRG1 -- synaptic plasticity heart development
- EIF4H stimulates [Eukaryotic Translation Initiation] (PMID 9516461)
- LAT2 is converted to LAT2 (stimulated by [B Cell Receptor Signaling Pathway]; PMID 12514734)
- LAT2 binds GRB2 (PMID 12514734)
- RFC2 binds BRD4 (PMID 12192049)
- RFC2 binds CHTF18 (PMID 12930902, 12766176)
- RFC2 binds PCNA (PMID 9228079, 8093561, 12171929)
- RFC2 binds RFC5 (PMID 9228079, 9751713)
- RFC2 -- DNA replication
- CLIP2 binds CLASP1 (PMID 11290329)
- CLIP2 binds CLASP2 (PMID 11290329)
- CLIP2 -- links microtubules to dendritic lamellar body cytosol organization
- GTF2IRD1 binds HOXC8 (PMID 11438732)
- GTF2IRD1 binds RB1 (PMID 10642537)
- METTL27 -- methyl-transferase activity no specific functions known
- ELN binds FBLN5:FBLN2:FBN1 complex (PMID 17255108)
- ELN leads to [Elastic fibre formation]
- Cl⁻ -- Cl⁻ (catalysed by CLDN4)
- unknown function -- TMEM270
- guanosine 5'-monophosphate residue is converted to N7-methylguanosine 5'-phosphate residue (catalysed by BUD23; PMID 25851604)
- S-adenosyl-L-methionine is converted to S-adenosyl-L-homocysteine (catalysed by BUD23; PMID 25851604)
- Dopamine -- Dopamine (catalysed by SNARE complex:SNAP25:STX1A:VAMP2 complex)
- Serotonin -- Serotonin (catalysed by SNARE complex:SNAP25:STX1A:VAMP2 complex)
- Norepinephrine -- Norepinephrine (catalysed by SNARE complex:SNAP25:STX1A:VAMP2 complex)
- GABA -- GABA (catalysed by SNARE complex:SNAP25:STX1A:VAMP2 complex)
- Glutamate -- Glutamate (catalysed by SNARE complex:SNAP25:STX1A:VAMP2 complex)
- Acetylcholine -- Acetylcholine (catalysed by SNARE complex:SNAP25:STX1A:VAMP2 complex)

Also drawn, without a connecting line: TRIM50; BECN1; RNU6-1198P; RNU6-1080P; RN7SL265P; hsa-mir-4284 (MIR4284); ABHD11-AS1; MIR590; RNU6-1070P; RNA5SP233; STAG3L2; ELN-AS1

Gene products (115): RNU6-1198P, MIR4284, RN7SL265P, ABHD11-AS1, ELN-AS1, MYO1C, ERCC6, DEK, SMARCA5, DDX21, MYBBP1A, SF3B1, BAZ1B, ATP5F1A, ATPAF2, ATP5F1B, ATPAF1, VPS9D1, ATP5F1D, ATP5F1E, ATP5PO, ATP6, ATP8, ATP5PB, ATP5MC1, ATP5MC2, ATP5MC3, MIR590, RNU6-1070P, RNA5SP233, FAS, FBLN5, GTF2I, MAPK3, HDAC2, ATF4, CLDN4, TBL2, RNU6-1080P, ACACA, UBE2E1, LIMK1, CLTC, USF1, NRG1, TRIM50, TMEM270, ABHD11, STAG3L2, SQSTM1, EIF4H, WNT2, FZD9, Botulinum neurotoxin type C, RFC2, CLIP2, RB1, CTNNB1, NUP62, TSG101, HSPA2, SNAP25, HOXC8, METTL27, BCL7B, DLD, CLASP1, FBLN2, UBE2L6, MLXIPL, CLDN3, GAPDH, PCNA, MVB12A, PRKG1, GRIP1, H2AX, CLDN5, UBIAD1, VPS37D, DLST, STX1A, ULK1, OGDH, HDAC6, VAMP2, ACACB, DNAJC30, RFC5, CDKN1C, CLASP2, BUD23, GTF2IRD1, FBN1, BTK, MYC, BRD4, EIF2A, HMGA1, FKBP6, PKLR, BECN1, CFL1, CHTF18, EIF2AK3, LAT2, HDAC3, CLDN1, GRB2, ELN, UBE2E3, VPS28, VPS37A, VPS37B, VPS37C

Small molecules: rRNA (CHEBI:18111), S-adenosyl-L-homocysteine (ChEBI 16680), ATP (ChEBI 30616), Norepinephrine (CHEBI:18357), GABA (ChEBI 16865), L-tyrosine residue (ChEBI 46858), Serotonin (CHEBI:28790), FK506 (CHEBI:61049), S-adenosyl-L-methionine (ChEBI 15414), N7-methylguanosine 5'-phosphate residue (ChEBI 74480), guanosine 5'-monophosphate residue (ChEBI 50324), rapamycin (CHEBI:9168), Dopamine (CHEBI:18243), Cl⁻ (CHEBI:17996), Glutamate (CHEBI:14321), Acetylcholine (CHEBI:15355), glucose (CHEBI:17234), ADP (ChEBI 456216), L-tyrosine-O-phosphate(2−) residue (ChEBI 82620)

Linked pathways: B Cell Receptor Signaling Pathway; Elastic fibre formation; Tight junctions; Wnt Signaling; Eukaryotic Translation Initiation; TCA cycle; Lipogenesis; Endosomal budding; ER stress; Apoptosis; Virus budding
Diagram labels: RNA gene; phosphorylated state; Schizophrenia risk gene; pseudo gene; ubiquitinated state; clearance of ubiquitinated proteins in the aggreasome; Neurotransmitter release mechanism in synapsis
References:
- Cai J et al. (1998) ATP hydrolysis catalyzed by human replication factor C requires participation of multiple subunits. Proc Natl Acad Sci U S A. PMID 9751713
- Cavellán E et al. (2006) The WSTF-SNF2h chromatin remodeling complex interacts with several nuclear proteins in transcription. J Biol Chem. PMID 16603771
- Casteel DE et al. (2002) cGMP-dependent protein kinase I beta physically and functionally interacts with the transcriptional regulator TFII-I. J Biol Chem. PMID 12082086
- Roy AL et al. (1993) Direct role for Myc in transcription initiation mediated by interactions with TFII-I. Nature. PMID 8377829
- Kawaguchi T et al. (2001) Glucose and cAMP regulate the L-type pyruvate kinase gene by phosphorylation/dephosphorylation of the carbohydrate response element binding protein. Proc Natl Acad Sci U S A. PMID 11698644
- Hakimi MA et al. (2003) A candidate X-linked mental retardation gene is a component of a new family of histone deacetylase-containing complexes. J Biol Chem. PMID 12493763
- Iizuka K et al. (2004) Deficiency of carbohydrate response element-binding protein (ChREBP) reduces lipogenesis as well as glycolysis. Proc Natl Acad Sci U S A. PMID 15118080
- Bermudez VP et al. (2003) The alternative Ctf18-Dcc1-Ctf8-replication factor C complex required for sister chromatid cohesion loads proliferating cell nuclear antigen onto DNA. Proc Natl Acad Sci U S A. PMID 12930902
- Rex EB et al. (2017) A Genome-Wide Arrayed cDNA Screen to Identify Functional Modulators of α7 Nicotinic Acetylcholine Receptors. SLAS Discov. PMID 27789755
- Jarczowski F et al. (2009) FKBP36 is an inherent multifunctional glyceraldehyde-3-phosphate dehydrogenase inhibitor. J Biol Chem. PMID 19001379
- Pan ZQ et al. (1993) The subunits of activator 1 (replication factor C) carry out multiple functions essential for proliferating-cell nuclear antigen-dependent DNA synthesis. Proc Natl Acad Sci U S A. PMID 8093561
- Fusco C et al. (2012) The E3-ubiquitin ligase TRIM50 interacts with HDAC6 and p62, and promotes the sequestration and clearance of ubiquitinated proteins into the aggresome. PLoS One. PMID 22792322
- Richter-Cook NJ et al. (1998) Purification and characterization of a new eukaryotic protein translation factor. Eukaryotic initiation factor 4H. J Biol Chem. PMID 9516461
- Uehara T et al. (2015) The Tumor Suppressor BCL7B Functions in the Wnt Signaling Pathway. PLoS Genet. PMID 25569233
- Fusco C et al. (2014) HDAC6 mediates the acetylation of TRIM50. Cell Signal. PMID 24308962
- Roy AL et al. (1997) Cloning of an inr- and E-box-binding protein, TFII-I, that interacts physically and functionally with USF1. EMBO J. PMID 9384587
- Wen YD et al. (2003) Histone deacetylase 3 binds to and regulates the multifunctional transcription factor TFII-I. J Biol Chem. PMID 12393887
- Bodoor K et al. (1999) Function and assembly of nuclear pore complex proteins. Biochem Cell Biol. PMID 10546895
- Rodríguez F et al. (2012) Munc18-1 controls SNARE protein complex assembly during human sperm acrosomal exocytosis. J Biol Chem. PMID 23091057
- Akhmanova A et al. (2001) Clasps are CLIP-115 and -170 associating proteins involved in the regional regulation of microtubule dynamics in motile fibroblasts. Cell. PMID 11290329
- Janssen E et al. (2003) LAB: a new membrane-associated adaptor molecule in B cell activation. Nat Immunol. PMID 12514734
- Tsukumo Y et al. (2016) TBL2 Associates With ATF4 mRNA Via Its WD40 Domain and Regulates Its Translation During ER Stress. J Cell Biochem. PMID 26239904
- Wang JY et al. (1998) Transmembrane neuregulins interact with LIM kinase 1, a cytoplasmic protein kinase implicated in development of visuospatial cognition. J Biol Chem. PMID 9685409
- Tussié-Luna MI et al. (2001) Repression of TFII-I-dependent transcription by nuclear exclusion. Proc Natl Acad Sci U S A. PMID 11438732
- Katahira J et al. (1997) Clostridium perfringens enterotoxin utilizes two structurally related membrane proteins as functional receptors in vivo. J Biol Chem. PMID 9334247
- Crackower MA et al. (2003) Essential role of Fkbp6 in male fertility and homologous chromosome pairing in meiosis. Science. PMID 12764197
- Coyne CB et al. (2003) Role of claudin interactions in airway tight junctional permeability. Am J Physiol Lung Cell Mol Physiol. PMID 12909588
- Zorbas C et al. (2015) The human 18S rRNA base methyltransferases DIMT1L and WBSCR22-TRMT112 but not rRNA modification are required for ribosome biogenesis. Mol Biol Cell. PMID 25851604
- Cai J et al. (1997) A complex consisting of human replication factor C p40, p37, and p36 subunits is a DNA-dependent ATPase and an intermediate in the assembly of the holoenzyme. J Biol Chem. PMID 9228079
- Jarczowski F et al. (2008) FKBP36 forms complexes with clathrin and Hsp72 in spermatocytes. Biochemistry. PMID 18529014
- Merkle CJ et al. (2003) Cloning and characterization of hCTF18, hCTF8, and hDCC1. Human homologs of a Saccharomyces cerevisiae complex involved in sister chromatid cohesion establishment. J Biol Chem. PMID 12766176
- Foletta VC et al. (2003) Direct signaling by the BMP type II receptor via the cytoskeletal regulator LIMK1. J Cell Biol. PMID 12963706
- Ohta S et al. (2002) A proteomics approach to identify proliferating cell nuclear antigen (PCNA)-binding proteins in human cell lysates. Identification of the human CHL12/RFCs2-5 complex as a novel PCNA-binding protein. J Biol Chem. PMID 12171929
- Yan J et al. (2013) SQSTM1/p62 interacts with HDAC6 and regulates deacetylase activity. PLoS One. PMID 24086678
- Chailangkarn T et al. (2016) A human neurodevelopmental model for Williams syndrome. Nature. PMID 27509850
- Xiao A et al. (2009) WSTF regulates the H2A.X DNA damage response via a novel tyrosine kinase activity. Nature. PMID 19092802
- Hurley JH et al. (2010) Membrane budding and scission by the ESCRT machinery: it's all in the neck. Nat Rev Mol Cell Biol. PMID 20588296
- Sacristán C et al. (2004) Mechanism of Bruton's tyrosine kinase-mediated recruitment and regulation of TFII-I. J Biol Chem. PMID 14623887
- Yokoo T et al. (2003) p57Kip2 regulates actin dynamics by binding and translocating LIM-kinase 1 to the nucleus. J Biol Chem. PMID 14530263
- Maruyama T et al. (2002) A Mammalian bromodomain protein, brd4, interacts with replication factor C and inhibits progression to S phase. Mol Cell Biol. PMID 12192049
- Tsukumo Y et al. (2014) TBL2 is a novel PERK-binding protein that modulates stress-signaling and cell survival during endoplasmic reticulum stress. PLoS One. PMID 25393282
- Tebbenkamp ATN et al. (2018) The 7q11.23 Protein DNAJC30 Interacts with ATP Synthase and Links Mitochondria to Brain Development. Cell. PMID 30318146
- Britsch S (2007) The neuregulin-I/ErbB signaling systemin development and disease. Adv Anat Embryol Cell Biol. PMID 17432114
- Yang W et al. (1997) BAP-135, a target for Bruton's tyrosine kinase in response to B cell receptor engagement. Proc Natl Acad Sci U S A. PMID 9012831
- Yan X et al. (2000) Characterization and gene structure of a novel retinoblastoma-protein-associated protein similar to the transcription regulator TFII-I. Biochem J. PMID 10642537
- Ma L et al. (2006) ChREBP*Mlx is the principal mediator of glucose-induced gene expression in the liver. J Biol Chem. PMID 16885160
- Fredericks WJ et al. . PMID 23564352
- Heissenberger C et al. (2019) Loss of the ribosomal RNA methyltransferase NSUN5 impairs global protein synthesis and normal growth. Nucleic Acids Res. PMID 31722427
- Xu X et al. (2013) Transcriptional control of hepatic lipid metabolism by SREBP and ChREBP. Semin Liver Dis. PMID 24222088
- Fusco C et al. (2018) TRIM50 regulates Beclin 1 proautophagic activity. Biochim Biophys Acta Mol Cell Res. PMID 29604308
- Tussié-Luna MI et al. (2002) Physical and functional interactions of histone deacetylase 3 with TFII-I family proteins and PIASxbeta. Proc Natl Acad Sci U S A. PMID 12239342
- Harris HJ et al. (2010) Claudin association with CD81 defines hepatitis C virus entry. J Biol Chem. PMID 20375010
- El-Hallous E et al. (2007) Fibrillin-1 interactions with fibulins depend on the first hybrid domain and provide an adaptor function to tropoelastin. J Biol Chem. PMID 17255108
- Funakoshi T et al. (2007) Two distinct human POM121 genes: requirement for the formation of nuclear pore complexes. FEBS Lett. PMID 17900573
- Poot RA et al. (2004) The Williams syndrome transcription factor interacts with PCNA to target chromatin remodelling by ISWI to replication foci. Nat Cell Biol. PMID 15543136
- Novina CD et al. (1999) Regulation of nuclear localization and transcriptional activity of TFII-I by Bruton's tyrosine kinase. Mol Cell Biol. PMID 10373551
- Micale L et al. (2008) Williams-Beuren syndrome TRIM50 encodes an E3 ubiquitin ligase. Eur J Hum Genet. PMID 18398435
- Janin M et al. (2019) Epigenetic loss of RNA-methyltransferase NSUN5 in glioma targets ribosomes to drive a stress adaptive translational program. Acta Neuropathol. PMID 31428936
- Craig TJ et al. (2015) SUMOylation of Syntaxin1A regulates presynaptic endocytosis. Sci Rep. PMID 26635000
- Kim DW et al. (2000) Extracellular signal-regulated kinase binds to TFII-I and regulates its activation of the c-fos promoter. Mol Cell Biol. PMID 10648599
- Jangani M et al. (2014) The methyltransferase WBSCR22/Merm1 enhances glucocorticoid receptor function and is regulated in lung inflammation and cancer. J Biol Chem. PMID 24488492